Organism: Gallus gallus

Ligands in cell-cell communication lists:
- FSTL1: listed by ConnectomeDB2025; inferred from the human pair; PMID 35525270
- MYOC: listed by ConnectomeDB2025; inferred from the human pair; PMID 19188438
- NDP: listed by ConnectomeDB2025; inferred from the human pair; PMID 15035989, 24186977
- TSKU (Tsukushi): listed by ConnectomeDB2025; PMID 21856951
- WNT1 (Protein Wnt-1): listed by ConnectomeDB2025; inferred from the human pair; PMID 28733458
- WNT10A: listed by ConnectomeDB2025; inferred from the human pair; PMID 27458145
- WNT2: listed by ConnectomeDB2025; inferred from the human pair; PMID 18302287
- WNT2B (Protein Wnt-2b): listed by ConnectomeDB2025; PMID 21856951, 31359032
- WNT3: listed by ConnectomeDB2025; inferred from the human pair; PMID 28733458
- WNT3A (Protein Wnt-3a): listed by ConnectomeDB2025; inferred from the human pair; PMID 25605717, 27458145, 28733458, 30304675
- WNT4 (Protein Wnt-4): listed by ConnectomeDB2025; inferred from the human pair; PMID 25605717
- WNT5A: listed by ConnectomeDB2025; inferred from the human pair; PMID 10990458, 25605717, 27458145, 28546512
- WNT5B: listed by ConnectomeDB2025; inferred from the human pair; PMID 25605717
- WNT6: listed by ConnectomeDB2025; inferred from the human pair; PMID 31618077
- WNT7A: listed by ConnectomeDB2025; inferred from the human pair; PMID 27458145, 30304675
- WNT7B (Protein Wnt-7b): listed by ConnectomeDB2025; inferred from the human pair; PMID 28733458
- WNT8A: listed by ConnectomeDB2025; inferred from the human pair; PMID 28733458
- WNT8B: listed by ConnectomeDB2025; inferred from the human pair; PMID 28733458
- WNT9A (Protein Wnt-9a): listed by ConnectomeDB2025; inferred from the human pair; PMID 28733458
- WNT9B: listed by ConnectomeDB2025; inferred from the human pair; PMID 28733458

Receptor: FZD4
Protein name: Frizzled-4